kallidin, des-Arg(10)-
Oryctolagus cuniculus, Comparative Toxicogenomics Database, MeSH C052787

Interactions in context:
- lipopolysaccharide, Escherichia coli O111 B4 inhibits the reaction [kallidin, des-Arg(10)- binds to BDKRB1 protein] (PMID 17931716)
